Target: mitogen-activated protein kinase kinase kinase 14
Class: enzyme
Family: STE-unique family
Genes: human MAP3K14; mouse Map3k14; rat Map3k14

Ligands:
AMG28 (inhibitor, inhibition; pKi 6.0; human)
NIK SMI1 (inhibitor, inhibition; pKi 9.4; mouse; PMID 29330524)
NIK SMI1 (inhibitor, inhibition, selective; pKi 9.6; human; PMID 29330524)
NIK inhibitor 12f (inhibitor, inhibition; pIC50 8.0; human; PMID 32479083)
compound 18 [PMID: 34212719] (inhibitor, irreversible inhibition; pIC50 6.7; human; PMID 34212719)
compound 31 [PMID: 23374866] (inhibitor, inhibition; pIC50 7.7; human; PMID 23374866)
compound 3a [Pipionne et al, 2018] (inhibitor, inhibition; pIC50 5.1; human; PMID 30108985)